Regulon: Trp_leader regulon
Species: Shewanella sp ANA-3
Database: RegPrecise 3
Biological process: Tryptophan biosynthesis
Regulator family: RF00513
Regulog: Trp_leader - Shewanellaceae
Regulator type: RNA regulatory element
Size: 6 genes in 1 operons
Method: comparative genomics reconstruction; positions are relative to the first gene's start codon

Regulated operons:
Operon trpE-trpG-trpD-trpC-trpB-trpA
  Element: CATCATTTGGTGGTG... at -160 (score 40.7)
  trpE (Shewana3_1520): Anthranilate synthase, aminase component (EC 4.1.3.27) # TrpAa
  trpG (Shewana3_1519): Anthranilate synthase, amidotransferase component (EC 4.1.3.27) # TrpAb
  trpD (Shewana3_1518): Anthranilate phosphoribosyltransferase (EC 2.4.2.18)
  trpC (Shewana3_1517): Indole-3-glycerol phosphate synthase (EC 4.1.1.48) / Phosphoribosylanthranilate isomerase (EC 5.3.1.24)
  trpB (Shewana3_1516): Tryptophan synthase beta chain (EC 4.2.1.20)
  trpA (Shewana3_1515): Tryptophan synthase alpha chain (EC 4.2.1.20)
